solabiomycin A, solabiomycin B biosynthetic gene cluster from Streptomyces lydicus NBRC 13058 (MIBiG BGC0003081)

Organism: Streptomyces lydicus NBRC 13058 (NCBI taxon 47763)
Biosynthetic class: ribosomal, RiPP (RiPP type Linaridin; precursor peptide solA1, core GSTVSGGC; precursor peptide solA2, core GSTISGGC; precursor peptide solA3, core GSTISGGC)
Locus: NZ_RDTD01000009.1, positions 789546-813082. Evidence linking the locus to the compound: Knock-out studies [doi:10.1021/acschembio.2c00601]
Annotation: completeness complete, quality high, entry retired (validation failed).

Compounds
solabiomycin A: C39H65N11O11S, 895.4586 Da; class Lipopeptide; SMILES O=C(NC(CC(CS(CC(C(O)=O)NC1=O)=O)(C(NCC(NC1)=O)=O)NC2=O)C(N/C(C(NC2C(C)CC)=O)=C\C)=O)CNC(CCCCCCCCCCCCNC(N)=N)=O; structure evidence: NMR [doi:10.1021/acschembio.2c00601]
solabiomycin B: C38H63N11O11S, 881.4429 Da; SMILES O=C(NC(CC(CS(CC(C(O)=O)NC1=O)=O)(C(NCC(NC1)=O)=O)NC2=O)C(N/C(C(NC2C(C)C)=O)=C\C)=O)CNC(CCCCCCCCCCCCNC(N)=N)=O; structure evidence: NMR [doi:10.1021/acschembio.2c00601]

strain is same as ATCC 25470

Annotated genes
PPT2 (WP_129322984.1): phosphopantetheinyl transferase
solHK (WP_079271432.1): histidine kinase
solS (WP_033267995.1): FAD- or NADP-binding protein
solKC (WP_051733237.1): lanthionine synthetase
solG (WP_078617180.1): fatty acyl transferase
solFB (WP_033267994.1): beta-ketoacyl-ACP synthase II
solW (WP_033267993.1): hypothetical protein
solR2 (WP_078617179.1): XRE family regulator
solV (WP_078617195.1): hypothetical protein
solT (WP_051733268.1): ABC transporter permease
solJ (WP_033267992.1): acetolactate synthase
solY (WP_051733230.1)
PPT1 (WP_033267990.1): phosphopantetheinyl transferase
solACP (WP_033268125.1): acyl carrier protein
solFI (WP_033267989.1): enoyl-ACP reductase
solFZ (WP_051733229.1): enoyl-CoA hydratase
solI (WP_051733227.1): acyl-CoA ligase
solA1: precursor
solA2: precursor
solA3: precursor

References: doi:10.1021/acschembio.2c00601